TRMT112 (Homo sapiens): relations recorded in HumanCyc
Pathway Commons derived these pairs by rule from the database's reactions. Any PMIDs belong to those reactions, and may not test the pair.

TRMT112 catalyses a step that follows the step catalysed by MAT1A [PMID 9175157, 10514445, 10644686, 12163696, 18539146, 20123966 and 1 more]; MAT2A [PMID 9175157, 10514445, 10644686, 12163696, 18539146, 20123966 and 1 more]; MAT2B [PMID 9175157, 10514445, 10644686, 12163696, 18539146, 20123966 and 1 more].
TRMT112 catalyses a step that precedes the step catalysed by AHCY [PMID 9586999, 12590576, 15024124, 18539146, 18769049, 20123966 and 1 more]; AHCYL1 [PMID 20123966, 21193388]; AHCYL2 [PMID 20123966, 21193388]; ALOX15 [PMID 8376607, 21193388]; CHAC1 [PMID 21193388, 27913623]; CHAC2 [PMID 21193388, 27913623]; CTU1 [PMID 19151091, 20123966]; CTU2 [PMID 19151091, 20123966]; GGT3P [PMID 21193388]; GGT5 [PMID 1676842, 21193388]; GGT6 [PMID 18357469, 21193388]; GGT7 [PMID 18357469, 21193388]; GLO1 [PMID 21193388]; GLRX [PMID 2394726, 21193388]; GPX1 [PMID 5549561, 6816802, 8204670, 21193388]; GPX2 [PMID 8428933, 21193388]; GPX3 [PMID 3619451, 3668526, 21193388]; GPX4 [PMID 7476373, 21193388, 34029049]; GPX5 [PMID 21193388]; GPX6 [PMID 21193388]; GPX7 [PMID 21193388, 22157330]; GPX8 [PMID 21193388]; GSTA1 [PMID 8431482, 21193388]; GSTA2 [PMID 8431482, 21193388]; GSTA3 [PMID 21193388].
TRMT112 catalyses a step that precedes the step catalysed by GSTA4 [PMID 21193388]; GSTA5 [PMID 21193388]; GSTK1 [PMID 21193388]; GSTM1 [PMID 21193388]; GSTM2 [PMID 21193388]; GSTM3 [PMID 21193388]; GSTM4 [PMID 21193388, 31589826]; GSTM5 [PMID 21193388]; GSTO1 [PMID 10783391, 21193388]; GSTO2 [PMID 21193388]; GSTP1 [PMID 21193388]; GSTT1 [PMID 21193388]; GSTT2 [PMID 21193388]; GSTZ1 [PMID 12852784, 21193388]; LTC4S [PMID 1454853, 21193388]; MGST1 [PMID 21193388]; MGST2 [PMID 21193388]; MGST3 [PMID 21193388]; SQOR [PMID 21193388, 22852582].
TRMT112 is in a complex with ALKBH8 [PMID 14681455, 20123966, 20308323, 34948388].